Saccharomyces cerevisiae S288C: enzymatic reactions outside pathways, EC 3.4

Source: YeastCyc

Reactions:
- an MPP-processed mitochondrial protein + H2O => a processed mitochondrial protein + a peptide (EC 3.4.11.26; RXN-12488)
   enzyme: intermediate cleaving peptidase 55, encoded by ICP55 (YER078C); evidence: experimental, PMID 19720832
- a small peptide + n H2O => n+1 dipeptide (EC 3.4.11; RXN-11200)
   enzyme: dipeptidyl aminopeptidase, encoded by DAP2 (YHR028C), STE13 (YOR219C)
- a farnesylated protein that ends with a CaaX sequence + H2O => a [protein] C-terminal S-farnesyl-L-cysteine + a tripeptide (EC 3.4.24.84; RXN-11698)
   enzyme: prenyl protein-specific endoprotease, encoded by STE24 (YJR117W); cofactors: Zn2+; evidence: experimental, PMID 11581258
- a peptide with a penultimate glycine + H2O => a peptide with a C-terminal glycine + an amino acid (EC 3.4.17.4; GLY-X-CARBOXYPEPTIDASE-RXN)
   enzyme: carboxypeptidase, encoded by CPS1 (YJL172W)
- H2O + a protein => 2 peptide + 2 H+ (EC 3.4.25.1; 3.4.25.1-RXN)
   enzyme: proteasome endopeptidase complex, gene not recorded
- a peptide with an N-terminal Xaa-L-proline + H2O => a proteinogenic amino acid + a peptide with an N-terminal L-proline + H+ (EC 3.4.11.9, 3.4.11.1; 3.4.11.1-RXN)
   enzyme: aminopeptidase yscII, encoded by APE2 (YKL157W)
- an aminopeptidase substrate + H2O => a peptide + a proteinogenic amino acid + 2 H+ (EC 3.4.11; RXN0-5052)
   enzyme: putative aminopeptidase, encoded by YDR415C
   enzyme: bifunctional aminopeptidase/epoxide hydrolase, encoded by LAP2 (YNL045W)
- an exoaminopeptidase substrate + H2O => a peptide + a proteinogenic amino acid + 2 H+ (EC 3.4.11; RXN0-5051)
   enzyme: metallo-aminopeptidase, encoded by APE2 (YKL157W)
- a protein + H2O => 2 peptide + 2 H+ (EC 3.4.24; RXN0-3221)
   enzyme: putative metalloprotease, encoded by ATP23 (YNR020C)
- H2O + a mitochondrial preprotein including a mitochondrial targeting sequence => an MPP-processed mitochondrial protein + a peptide (EC 3.4.24.64; 3.4.24.64-RXN)
   enzyme: mitochondrial-processing peptidase, encoded by MAS2 (YHR024C) + MAS1 (YLR163C); cofactors: Zn2+; evidence: experimental, PMID 3061808, 6235522, 2007593
- an MPP-processed mitochondrial protein + H2O => an octapeptide + a processed mitochondrial protein (EC 3.4.24.59; 3.4.24.59-RXN)
   enzyme: octapeptidyl amino-peptidase, encoded by OCT1 (YKL134C)
- H2O + a protein => 2 peptide + 2 H+ (EC 3.4.24.37; 3.4.24.37-RXN)
   enzyme: saaccharolysin, encoded by PRD1 (YCL057W)
- H2O + a protein => 2 peptide + 2 H+ (EC 3.4.24.11; 3.4.24.11-RXN)
   enzyme: endopeptidase catalytic subunit, encoded by IMP2 (YMR035W)
- H2O + a protein => 2 peptide + 2 H+ (EC 3.4.23.41; 3.4.23.41-RXN)
   enzyme: Multicopy suppressor of Kex2 Cold sensitivity, encoded by MKC7 (YDR144C)
- an α factor + H2O => 2 peptide (EC 3.4.23.35; 3.4.23.35-RXN)
   enzyme: BARrier to the alpha factor response, encoded by BAR1 (YIL015W)
- H2O + a protein => 2 peptide + 2 H+ (EC 3.4.23.25; 3.4.23.25-RXN)
   enzyme: vacuolar proteinase A, encoded by PEP4 (YPL154C)
- a bleomycin + H2O => a deamido-bleomycin + ammonium (EC 3.4.22.40; 3.4.22.40-RXN)
   enzyme: Leucine AminoPeptidases, encoded by LAP3 (YNL239W)
- a peptide with a leader sequence + H2O => a peptide + a leader sequence (EC 3.4.21.89; 3.4.21.89-RXN)
   enzyme: signal peptidase complex subunit, gene not recorded (protein CPX-1835)
- H2O + a protein => 2 peptide + 2 H+ (EC 3.4.21.61; 3.4.21.61-RXN)
   enzyme: Ca2+-dependent serine protease, encoded by KEX2 (YNL238W)
- H2O + a protein => 2 peptide + 2 H+ (EC 3.4.21.48; 3.4.21.48-RXN)
   enzyme: vacuolar protease B, encoded by PRB1 (YEL060C)
- a [protein]-N6-monoubiquitinyl-L-lysine + H2O => a [protein]-L-lysine + a [ubiquitin] C-terminal glycine (EC 3.4.19.12; 3.4.19.12-RXN)
   enzyme: UBiquitin-specific Protease, encoded by UBP16 (YPL072W), UBP2 (YOR124C), UBP10 (YNL186W), UBP11 (YKR098C), UBP12 (YJL197W), UBP7 (YIL156W), UBP6 (YFR010W), UBP1 (YDL122W)
   enzyme: Yeast Ubiquitin Hydrolase, encoded by YUH1 (YJR099W)
   enzyme: ubiquitinyl hydrolase 1, encoded by UBP9 (YER098W), UBP5 (YER144C)
   enzyme: Degradation Of Alpha, encoded by DOA4 (YDR069C)
   enzyme: ubiquitin-specific protease, encoded by UBP13 (YBL067C), UBP14 (YBR058C)
- a [peptide]-with a C-terminal L-arginine + H2O => a peptide + L-arginine (EC 3.4.17.10, 3.4.17.20, 3.4.16.6, 3.4.17.12, 3.4.17.2, 3.4.17.22; 3.4.17.12-RXN)
   enzyme: carboxypeptidase D, encoded by KEX1 (YGL203C); evidence: experimental, PMID 3301004, 2668738, 8745419
- a carboxypeptidase C substrate + H2O => a peptide + a proteinogenic amino acid (EC 3.4.16.5; 3.4.16.5-RXN)
   enzyme: carboxypeptidase Y (proteinase C), encoded by PRC1 (YMR297W)
   enzyme: carboxypeptidase C, encoded by CPC (YBR139W)
- a dipeptidyl-peptidase III substrate + H2O => a peptide + a dipeptide + 2 H+ (EC 3.4.14.4; 3.4.14.4-RXN)
   enzyme: YOL057W, encoded by YOL057W
- a dipeptide with a C-terminal L-proline + H2O => a proteinogenic amino acid + L-proline (EC 3.4.13.9; 3.4.13.9-RXN)
   enzyme: putative Xaa-Pro dipeptidase, encoded by YFR006W
- a peptide with an N-terminal L-arginine + H2O => L-arginine + a peptide (EC 3.4.11.6; 3.4.11.6-RXN)
   enzyme: arginine/alanine aminopeptidase, encoded by AAP1 (YHR047C)
- a peptide with an N-terminal L-aspartate + H2O => L-aspartate + a peptide (EC 3.4.11.21; 3.4.11.21-RXN)
   enzyme: aspartyl aminopeptidase, gene not recorded
- a peptide with an N-terminal L-alanine + H2O => L-alanine + a peptide (EC 3.4.11.14, 3.4.11.2; 3.4.11.2-RXN)
   enzyme: arginine/alanine aminopeptidase, encoded by AAP1 (YHR047C)
- a peptide with an N-terminal L-methionine + H2O => L-methionine + a peptide (EC 3.4.11.18; 3.4.11.18-RXN)
   enzyme: methionine aminopeptidase, encoded by MAP2 (YBL091C), MAP1 (YLR244C)
- a peptide with an N-terminal L-amino acid + H2O => a proteinogenic amino acid + a peptide (EC 3.4.11.22, 3.4.11.13; 3.4.11.13-RXN)
   enzyme: vacuolar aminopeptidase ysc1, encoded by APE1 (YKL103C)
- a [peptide] with a C-terminal L-lysine + H2O => a peptide + L-lysine (EC 3.4.17.10, 3.4.17.20, 3.4.16.6, 3.4.17.12, 3.4.17.2, 3.4.17.22; RXN-19940)
   enzyme: carboxypeptidase D, encoded by KEX1 (YGL203C); evidence: experimental, PMID 3301004, 2668738, 8745419
- (glutathion-S-yl)-bimane + H2O => (γ-glutamylcysteine-S-yl)-bimane + glycine (EC 3.4.17.25; RXN-19570)
   enzyme: (glutathion-S-yl)-bimane carboxypeptidase, encoded by CPC (YBR139W), PRC1 (YMR297W); evidence: experimental, PMID 19897216
- a peptide with an N-terminal L-lysine + H2O => L-lysine + a peptide (EC 3.4.11.15, 3.4.11.6; RXN-18719)
   enzyme: arginine/alanine aminopeptidase, encoded by AAP1 (YHR047C)
- H2O + a RAD21 cohesin subunit => 2 peptide (EC 3.4.22.49; RXN-11693)
   enzyme: separase, encoded by ESP1 (YGR098C)
- H2O + TYPE-1-TRANSMEMBRANE-DOMAINS => cleaved type-1 transmembrane proteins (EC 3.4.21.105; 3.4.21.105-RXN)
   enzyme: putative rhomboid protease, encoded by RBD2 (YPL246C)
   enzyme: Processing of Cytochrome c Peroxidase, encoded by PCP1 (YGR101W)
